A compound

Properties:
- Formula: C20H19NO5
- Exact mass: 353.1263
- Mol weight: 353.37

Reactions:
- this compound + [Reduced NADPH---hemoprotein reductase] + Oxygen <=> 6-Hydroxyprotopine + [Oxidized NADPH---hemoprotein reductase] + H2O (R04699, EC 1.14.14.98)
- (S)-cis-N-Methylstylopine + [Reduced NADPH---hemoprotein reductase] + Oxygen <=> this compound + [Oxidized NADPH---hemoprotein reductase] + H2O (R04700, EC 1.14.14.97)

Pathways:
- Isoquinoline alkaloid biosynthesis (map00950)
- Biosynthesis of alkaloids derived from shikimate pathway (map01063)
- Metabolic pathways (map01100)
- Biosynthesis of secondary metabolites (map01110)

Modules:
- Sanguinarine biosynthesis, (S)-reticuline => sanguinarine (M00945)

Classification:
- Phytochemical compounds > Alkaloids > Alkaloids derived from tyrosine > Isoquinoline alkaloids
- Natural toxins > Phytotoxins > Alkaloids > Isoquinoline alkaloids

The compound described above: Protopine
KEGG compound C05189

Cross-references:
- CAS: 130-86-9
- PubChem: 7594
- KNApSAcK: C00001906
- NIKKAJI: J40.085H
